Copper (part 4 of 4)
Rattus norvegicus, Comparative Toxicogenomics Database, MeSH D003300

- [Ascorbic Acid co-treated with Vitamin E co-treated with beta Carotene co-treated with Copper] inhibits the reaction [Streptozocin results in decreased expression of SOD2 protein] (PMID 18779489)
- [Copper deficiency co-treated with Dietary Sucrose] results in decreased activity of SOD2 protein (PMID 19539026)
- [Copper co-treated with Dietary Sucrose] results in increased expression of SORCS3 mRNA (PMID 26033743)
- [Copper co-treated with Dietary Sucrose] results in increased expression of SOX12 mRNA (PMID 26033743)
- [Copper co-treated with Dietary Sucrose] results in increased expression of SPAG16 mRNA (PMID 26033743)
- [Copper co-treated with Dietary Sucrose] results in increased expression of SPATA32 mRNA (PMID 26033743)
- [Copper co-treated with Dietary Sucrose] results in increased expression of SPINK5 mRNA (PMID 26033743)
- [Copper co-treated with Dietary Sucrose] results in increased expression of SPIRE2 mRNA (PMID 26033743)
- [Copper co-treated with Dietary Sucrose] results in increased expression of SPMIP7 mRNA (PMID 26033743)
- [Fructose co-treated with Copper deficiency] results in increased expression of SREBF1 protein (PMID 25813056)
- gadolinium chloride inhibits the reaction [[Fructose co-treated with Copper deficiency] results in increased expression of SREBF1 protein] (PMID 25813056)
- [Copper co-treated with Dietary Sucrose] results in increased expression of SSTR5 mRNA (PMID 26033743)
- [Copper co-treated with Dietary Sucrose] results in increased expression of STAC mRNA (PMID 26033743)
- [Copper co-treated with Dietary Sucrose] results in increased expression of STEAP2 mRNA (PMID 26033743)
- [Copper co-treated with Dietary Sucrose] results in increased expression of STFA2L1 mRNA (PMID 26033743)
- [Copper co-treated with Dietary Sucrose] results in increased expression of STON1 mRNA (PMID 26033743)
- [Copper co-treated with Dietary Sucrose] results in increased expression of SYPL2 mRNA (PMID 26033743)
- Copper binds to and affects the folding of SYT1 protein (PMID 16262243)
- [Copper co-treated with Dietary Sucrose] results in increased expression of SYT2 mRNA (PMID 26033743)
- [Copper co-treated with Dietary Sucrose] results in increased expression of T2 mRNA (PMID 26033743)
- [Copper co-treated with Dietary Sucrose] results in increased expression of TAAR4 mRNA (PMID 26033743)
- [Copper co-treated with Dietary Sucrose] results in increased expression of TAAR7B mRNA (PMID 26033743)
- [Copper co-treated with Dietary Sucrose] results in increased expression of TAS2R125 mRNA (PMID 26033743)
- [Copper co-treated with Dietary Sucrose] results in increased expression of TAS2R129 mRNA (PMID 26033743)
- [Copper co-treated with Dietary Sucrose] results in increased expression of TCTE1 mRNA (PMID 26033743)
- [Copper co-treated with Dietary Sucrose] results in increased expression of TECTB mRNA (PMID 26033743)
- Copper deficiency results in decreased expression of [Iron binds to TF protein] (PMID 20164366)
- [Copper co-treated with Dietary Sucrose] results in increased expression of TFF1 mRNA (PMID 26033743)
- [Copper co-treated with Diethylnitrosamine] results in increased expression of TFRC mRNA (PMID 20302851)
- [Copper co-treated with Diethylnitrosamine] results in increased expression of TFRC protein (PMID 20302851)
- [Iron co-treated with Diethylnitrosamine co-treated with Copper] results in decreased expression of TFRC mRNA (PMID 20302851)
- [glycyl-histidyl-lysine co-treated with Copper] results in increased secretion of TIMP1 protein (PMID 11045606)
- [glycyl-histidyl-lysine co-treated with Copper] results in increased secretion of TIMP2 protein (PMID 11045606)
- [Copper co-treated with Dietary Sucrose] results in increased expression of TLL2 mRNA (PMID 26033743)
- [gadolinium chloride co-treated with Fructose co-treated with Copper deficiency] results in decreased expression of TLR4 mRNA (PMID 25813056)
- [Copper co-treated with Dietary Sucrose] results in increased expression of TM4SF20 mRNA (PMID 26033743)
- [Copper co-treated with Dietary Sucrose] results in increased expression of TMEM104 mRNA (PMID 26033743)
- [Copper co-treated with Dietary Sucrose] results in increased expression of TMEM278 mRNA (PMID 26033743)
- [Copper Sulfate results in increased abundance of Copper] which results in increased expression of TNF protein (PMID 34577062)
- Curcumin inhibits the reaction [[Copper Sulfate results in increased abundance of Copper] which results in increased expression of TNF protein] (PMID 34577062)
- Deferoxamine inhibits the reaction [[Copper Sulfate results in increased abundance of Copper] which results in increased expression of TNF protein] (PMID 34577062)
- [gadolinium chloride co-treated with Fructose co-treated with Copper deficiency] results in decreased expression of TNF mRNA (PMID 25813056)
- tempol inhibits the reaction [Copper results in increased expression of TNF protein] (PMID 16987042)
- [Copper co-treated with Dietary Sucrose] results in increased expression of TNFSF15 mRNA (PMID 26033743)
- [Copper co-treated with Dietary Sucrose] results in increased expression of TNNI3K mRNA (PMID 26033743)
- [Copper deficiency co-treated with tetrathiomolybdate] results in increased expression of TP53 protein (PMID 22276220)
- [Copper Sulfate results in increased abundance of Copper] which results in increased expression of TP53 mRNA (PMID 34577062)
- Curcumin inhibits the reaction [[Copper Sulfate results in increased abundance of Copper] which results in increased expression of TP53 mRNA] (PMID 34577062)
- Deferoxamine inhibits the reaction [[Copper Sulfate results in increased abundance of Copper] which results in increased expression of TP53 mRNA] (PMID 34577062)
- [Copper co-treated with Dietary Sucrose] results in increased expression of TPD52L3 mRNA (PMID 26033743)
- [Copper co-treated with Dietary Sucrose] results in increased expression of TPO mRNA (PMID 26033743)
- [Copper co-treated with Dietary Sucrose] results in increased expression of TRIM16 mRNA (PMID 26033743)
- [Copper co-treated with Dietary Sucrose] results in increased expression of TRIM29 mRNA (PMID 26033743)
- [Copper co-treated with Dietary Sucrose] results in increased expression of TRPM8 mRNA (PMID 26033743)
- Copper inhibits the reaction [[Capsaicin results in increased activity of TRPV1 protein] which results in increased uptake of Calcium] (PMID 23264033)
- [Copper co-treated with Dietary Sucrose] results in increased expression of TSPAN11 mRNA (PMID 26033743)
- [Copper co-treated with Dietary Sucrose] results in increased expression of TTC39D mRNA (PMID 26033743)
- [Copper co-treated with Dietary Sucrose] results in increased expression of UCK1 mRNA (PMID 26033743)
- [Copper co-treated with Dietary Sucrose] results in increased expression of UMOD mRNA (PMID 26033743)
- [Copper deficiency co-treated with tetrathiomolybdate] results in decreased expression of VEGFA mRNA (PMID 22276220)
- [Copper deficiency co-treated with tetrathiomolybdate] results in decreased expression of VEGFA protein (PMID 22276220)
- VEGFA protein affects the reaction [Copper results in decreased susceptibility to and results in decreased activity of Hydrogen Peroxide] (PMID 17327471)
- VEGFA protein affects the susceptibility to Copper (PMID 17327471)
- VEGFA protein inhibits the reaction [Phenylephrine results in decreased abundance of Copper] (PMID 25107896)
- VEGFR-1 protein results in increased susceptibility to Copper (PMID 19542178)
- VIM mutant form results in decreased susceptibility to Copper (PMID 26168186)
- [Copper co-treated with Dietary Sucrose] results in increased expression of VOM1R21 mRNA (PMID 26033743)
- [Copper co-treated with Dietary Sucrose] results in increased expression of VOM1R76 mRNA (PMID 26033743)
- [Copper co-treated with Dietary Sucrose] results in increased expression of VOM2R51 mRNA (PMID 26033743)
- [Copper co-treated with Dietary Sucrose] results in increased expression of WDR88 mRNA (PMID 26033743)
- [Copper co-treated with Dietary Sucrose] results in increased expression of ZSWIM5 mRNA (PMID 26033743)

Effects on cell and tissue processes:
- [Zinc co-treated with Copper co-treated with Manganese co-treated with Potassium Dichromate co-treated with Nickel co-treated with Cadmium co-treated with Lead co-treated with Mercury] affects bile acid metabolic process, in Liver (PMID 30090589)
- [[Zinc co-treated with Copper co-treated with Manganese co-treated with Potassium Dichromate co-treated with Nickel co-treated with Cadmium co-treated with Lead co-treated with Mercury] affects bile acid metabolic process] which results in increased abundance of Bile Acids and Salts, in Liver (PMID 30090589)
- Copper analog results in decreased cell population proliferation, in Liver, Cell Line, Tumor (PMID 25617484)
- [3,4,5,3',4'-pentachlorobiphenyl results in decreased copper ion homeostasis] which results in increased abundance of Copper, in Liver (PMID 26967026)
- [bisphenol A affects copper ion homeostasis] which results in decreased abundance of Copper, in Liver (PMID 32394729)
- [bisphenol A affects copper ion homeostasis] which results in increased abundance of Copper, in Lung (PMID 33645299)
- [Cisplatin results in decreased copper ion homeostasis] which results in decreased abundance of Copper, in Kidney (PMID 25382014)
- coenzyme Q10 inhibits the reaction [[Cisplatin results in decreased copper ion homeostasis] which results in decreased abundance of Copper], in Kidney (PMID 25382014)
- [epigallocatechin gallate co-treated with coenzyme Q10] inhibits the reaction [[Cisplatin results in decreased copper ion homeostasis] which results in decreased abundance of Copper], in Kidney (PMID 25382014)
- epigallocatechin gallate inhibits the reaction [[Cisplatin results in decreased copper ion homeostasis] which results in decreased abundance of Copper], in Kidney (PMID 25382014)
- [silver acetate affects copper ion homeostasis] which results in decreased abundance of Copper, in Serum (PMID 33779765)
- Copper inhibits the reaction [[Sucrose co-treated with Copper deficiency] results in increased detection of oxidative stress], in Fetus (PMID 24593922)
- [Copper Sulfate results in increased abundance of Copper] which results in increased detection of oxidative stress, in Cerebral Cortex (PMID 34577062)
- [[Copper Sulfate results in increased abundance of Copper] which results in increased detection of oxidative stress] which results in decreased abundance of Glutathione, in Cerebral Cortex (PMID 34577062)
- [[Copper Sulfate results in increased abundance of Copper] which results in increased detection of oxidative stress] which results in increased abundance of Malondialdehyde, in Cerebral Cortex (PMID 34577062)
- Curcumin inhibits the reaction [[[Copper Sulfate results in increased abundance of Copper] which results in increased detection of oxidative stress] which results in decreased abundance of Glutathione], in Cerebral Cortex (PMID 34577062)
- Curcumin inhibits the reaction [[[Copper Sulfate results in increased abundance of Copper] which results in increased detection of oxidative stress] which results in increased abundance of Malondialdehyde], in Cerebral Cortex (PMID 34577062)
- Deferoxamine inhibits the reaction [[[Copper Sulfate results in increased abundance of Copper] which results in increased detection of oxidative stress] which results in decreased abundance of Glutathione], in Cerebral Cortex (PMID 34577062)
- Deferoxamine inhibits the reaction [[[Copper Sulfate results in increased abundance of Copper] which results in increased detection of oxidative stress] which results in increased abundance of Malondialdehyde], in Cerebral Cortex (PMID 34577062)
- [Sucrose co-treated with Copper deficiency] results in increased detection of oxidative stress, in Fetus (PMID 24593922)
- [Copper Sulfate results in increased abundance of Copper] which results in increased DNA catabolic process, endonucleolytic, in Cerebral Cortex (PMID 34577062)
- Curcumin inhibits the reaction [[Copper Sulfate results in increased abundance of Copper] which results in increased DNA catabolic process, endonucleolytic], in Cerebral Cortex (PMID 34577062)
- Deferoxamine inhibits the reaction [[Copper Sulfate results in increased abundance of Copper] which results in increased DNA catabolic process, endonucleolytic], in Cerebral Cortex (PMID 34577062)
- [Sucrose co-treated with Copper deficiency] results in decreased DNA methylation, in Placenta (PMID 24593922)
- [Copper Sulfate results in increased abundance of Copper] which affects glutathione metabolic process, in Brain (PMID 32881150)
- [[Copper Sulfate results in increased abundance of Copper] which affects glutathione metabolic process] which results in decreased abundance of Glutathione, in Brain (PMID 32881150)
- Rutin inhibits the reaction [[[Copper Sulfate results in increased abundance of Copper] which affects glutathione metabolic process] which results in decreased abundance of Glutathione], in Brain (PMID 32881150)
- [Copper Sulfate results in increased abundance of Copper] which results in decreased glutathione peroxidase activity, in Brain (PMID 32881150)
- Rutin inhibits the reaction [[Copper Sulfate results in increased abundance of Copper] which results in decreased glutathione peroxidase activity], in Brain (PMID 32881150)
- [Copper Sulfate results in increased abundance of Copper] which results in decreased glutathione transferase activity, in Brain (PMID 32881150)
- Rutin inhibits the reaction [[Copper Sulfate results in increased abundance of Copper] which results in decreased glutathione transferase activity], in Brain (PMID 32881150)
- [tributyltin affects import into cell] which results in decreased uptake of Copper, in Testis (PMID 28707438)
- [Copper deficiency co-treated with Dietary Sucrose] results in increased lipid catabolic process, in Liver (PMID 26033743)
- [Copper deficiency co-treated with Dietary Sucrose] results in increased lipid catabolic process, in Serum (PMID 26033743)
- Copper deficiency results in increased lipid catabolic process, in Liver (PMID 26033743)
- [Copper Sulfate results in increased abundance of Copper] which affects lipid catabolic process, in Brain (PMID 32881150)
- [[Copper Sulfate results in increased abundance of Copper] which affects lipid catabolic process] which results in increased abundance of Lipid Peroxides, in Brain (PMID 32881150)
- Rutin inhibits the reaction [[[Copper Sulfate results in increased abundance of Copper] which affects lipid catabolic process] which results in increased abundance of Lipid Peroxides], in Brain (PMID 32881150)
- Copper results in increased lipid oxidation, in Uterus (PMID 30556269)
- [Copper results in increased lipid oxidation] which results in increased abundance of Malondialdehyde, in Uterus (PMID 30556269)
- [Copper co-treated with Ascorbic Acid co-treated with Hydrogen Peroxide] results in increased membrane lipid catabolic process, in Microsomes (PMID 10580364)
- Glutathione inhibits the reaction [[Quercetin co-treated with Copper] results in increased membrane lipid catabolic process], in Liver (PMID 1756517)
- Mannitol inhibits the reaction [[Quercetin co-treated with Copper] results in increased membrane lipid catabolic process], in Liver (PMID 1756517)
- Mexiletine inhibits the reaction [[Copper co-treated with Ascorbic Acid co-treated with Hydrogen Peroxide] results in increased membrane lipid catabolic process], in Microsomes (PMID 10580364)
- [Quercetin co-treated with Copper] results in increased membrane lipid catabolic process, in Liver (PMID 1756517)
- [Zinc co-treated with Copper co-treated with Manganese co-treated with Potassium Dichromate co-treated with Nickel co-treated with Cadmium co-treated with Lead co-treated with Mercury] affects memory (PMID 30090589)
- [lead acetate results in decreased metal ion homeostasis] which results in decreased abundance of Copper, in Cerebral Cortex (PMID 29452138)
- [lead acetate results in decreased metal ion homeostasis] which results in decreased abundance of Copper, in Blood (PMID 29452138)
- [sodium arsenite results in decreased metal ion homeostasis] which results in decreased abundance of Copper, in Spleen (PMID 28007638)
- Copper inhibits the reaction [[Dietary Sucrose co-treated with Copper deficiency] results in decreased mitochondrial electron transport, cytochrome c to oxygen], in Islets of Langerhans, Cells, Cultured (PMID 24425765)
- Copper inhibits the reaction [[Dietary Sucrose co-treated with Copper deficiency] results in decreased mitochondrial electron transport, cytochrome c to oxygen], in Islets of Langerhans (PMID 23512809)
- Copper inhibits the reaction [IL1B protein results in decreased mitochondrial electron transport, cytochrome c to oxygen], in Islets of Langerhans, Cells, Cultured (PMID 24425765)
- [Dietary Sucrose co-treated with Copper deficiency] results in decreased mitochondrial electron transport, cytochrome c to oxygen, in Islets of Langerhans, Cells, Cultured (PMID 24425765)
- [Dietary Sucrose co-treated with Copper deficiency] results in decreased mitochondrial electron transport, cytochrome c to oxygen, in Islets of Langerhans (PMID 23512809)
- [Zinc co-treated with Copper co-treated with Manganese co-treated with Potassium Dichromate co-treated with Nickel co-treated with Cadmium co-treated with Lead co-treated with Mercury] affects monoatomic ion homeostasis, in Serum (PMID 30090589)
- [[Zinc co-treated with Copper co-treated with Manganese co-treated with Potassium Dichromate co-treated with Nickel co-treated with Cadmium co-treated with Lead co-treated with Mercury] affects monoatomic ion homeostasis] which affects the abundance of Chlorides, in Serum (PMID 30090589)
- [[Zinc co-treated with Copper co-treated with Manganese co-treated with Potassium Dichromate co-treated with Nickel co-treated with Cadmium co-treated with Lead co-treated with Mercury] affects monoatomic ion homeostasis] which affects the abundance of Sodium, in Serum (PMID 30090589)
- [[Zinc co-treated with Copper co-treated with Manganese co-treated with Potassium Dichromate co-treated with Nickel co-treated with Cadmium co-treated with Lead co-treated with Mercury] affects monoatomic ion homeostasis] which results in decreased abundance of Calcium, in Serum (PMID 30090589)
- [[Zinc co-treated with Copper co-treated with Manganese co-treated with Potassium Dichromate co-treated with Nickel co-treated with Cadmium co-treated with Lead co-treated with Mercury] affects monoatomic ion homeostasis] which results in decreased abundance of Iron, in Serum (PMID 30090589)
- [[Zinc co-treated with Copper co-treated with Manganese co-treated with Potassium Dichromate co-treated with Nickel co-treated with Cadmium co-treated with Lead co-treated with Mercury] affects monoatomic ion homeostasis] which results in increased abundance of Phosphorus, in Serum (PMID 30090589)
- Copper results in increased negative regulation of microvillus assembly, in Uterus, Epithelium (PMID 30556269)
- Copper results in increased negative regulation of mitochondrion organization, in Uterus, Epithelium (PMID 30556269)
- Copper results in increased negative regulation of organ growth, in Uterus (PMID 30556269)
- Copper results in increased negative regulation of superoxide dismutase activity, in Uterus (PMID 30556269)
- [Copper Sulfate results in increased abundance of Copper] which affects nitric oxide metabolic process, in Brain (PMID 32881150)
- [[Copper Sulfate results in increased abundance of Copper] which affects nitric oxide metabolic process] which results in increased abundance of Nitric Oxide, in Brain (PMID 32881150)
- Rutin inhibits the reaction [[[Copper Sulfate results in increased abundance of Copper] which affects nitric oxide metabolic process] which results in increased abundance of Nitric Oxide], in Brain (PMID 32881150)
- Copper results in increased positive regulation of apoptotic process, in Uterus (PMID 30556269)
- Acetylcysteine inhibits the reaction [Copper results in increased positive regulation of cell death], in Insulin-Secreting Cells, Cell Line, Tumor (PMID 23793354)
- [Copper co-treated with SLC31A1 protein] results in increased positive regulation of cell death, in HEK293 Cells (PMID 23123662)
- Copper results in increased positive regulation of cell death, in Insulin-Secreting Cells, Cell Line, Tumor (PMID 23793354)
- Copper results in increased positive regulation of cell death, in Brain, Neurons (PMID 23613148)
- Copper inhibits the reaction [Phenylephrine results in increased positive regulation of cell growth], in Myocytes, Cardiac, Cells, Cultured (PMID 24903162)
- Copper inhibits the reaction [Manganese results in increased positive regulation of cell population proliferation], in Lateral Ventricles (PMID 26794142)
- Copper results in increased positive regulation of cell population proliferation, in Brain, Astrocytes (PMID 23613148)
- Copper results in increased positive regulation of cellular extravasation, in Uterus, Leukocytes (PMID 30556269)
- Copper inhibits the reaction [[Dietary Sucrose co-treated with Copper deficiency] results in decreased positive regulation of insulin secretion involved in cellular response to glucose stimulus], in Islets of Langerhans, Cells, Cultured (PMID 24425765)
- Copper inhibits the reaction [[Dietary Sucrose co-treated with Copper deficiency] results in decreased positive regulation of insulin secretion involved in cellular response to glucose stimulus], in Insulin-Secreting Cells (PMID 23512809)
- Copper inhibits the reaction [IL1B protein results in decreased positive regulation of insulin secretion involved in cellular response to glucose stimulus], in Islets of Langerhans, Cells, Cultured (PMID 24425765)
- Copper results in increased positive regulation of insulin secretion involved in cellular response to glucose stimulus, in Islets of Langerhans, Cells, Cultured (PMID 24425765)
- [Dietary Sucrose co-treated with Copper deficiency] results in decreased positive regulation of insulin secretion involved in cellular response to glucose stimulus, in Islets of Langerhans, Cells, Cultured (PMID 24425765)
- [Dietary Sucrose co-treated with Copper deficiency] results in decreased positive regulation of insulin secretion involved in cellular response to glucose stimulus, in Insulin-Secreting Cells (PMID 23512809)
- Copper inhibits the reaction [[Dietary Sucrose co-treated with Copper deficiency] results in increased positive regulation of macrophage activation], in Pancreas, Exocrine (PMID 23512809)
- [Dietary Sucrose co-treated with Copper deficiency] results in increased positive regulation of macrophage activation, in Pancreas, Exocrine (PMID 23512809)
- Copper inhibits the reaction [[Dietary Sucrose co-treated with Copper deficiency] results in increased positive regulation of macrophage chemotaxis], in Pancreas, Exocrine (PMID 23512809)
- [Dietary Sucrose co-treated with Copper deficiency] results in increased positive regulation of macrophage chemotaxis, in Pancreas, Exocrine (PMID 23512809)
- beta-Naphthoflavone inhibits the reaction [Copper analog results in increased reactive oxygen species metabolic process], in Liver, Cell Line, Tumor (PMID 25617484)
- Copper analog results in increased reactive oxygen species metabolic process, in Liver, Cell Line, Tumor (PMID 25617484)
- [Nitrofurazone co-treated with POR protein co-treated with Copper] results in increased response to oxidative stress, in Thymus Gland (PMID 15488632)
- [Penicillamine co-treated with Copper] results in increased serotonin secretion, in Mast Cells (PMID 7664789)
- [Copper Sulfate results in increased abundance of Copper] which results in decreased superoxide dismutase activity, in Brain (PMID 32881150)
- [Copper Sulfate results in increased abundance of Copper] which results in decreased superoxide dismutase activity, in Cerebral Cortex (PMID 34577062)
- Curcumin inhibits the reaction [[Copper Sulfate results in increased abundance of Copper] which results in decreased superoxide dismutase activity], in Cerebral Cortex (PMID 34577062)
- Deferoxamine inhibits the reaction [[Copper Sulfate results in increased abundance of Copper] which results in decreased superoxide dismutase activity], in Cerebral Cortex (PMID 34577062)
- Rutin inhibits the reaction [[Copper Sulfate results in increased abundance of Copper] which results in decreased superoxide dismutase activity], in Brain (PMID 32881150)
- [Zinc co-treated with Copper co-treated with Manganese co-treated with Potassium Dichromate co-treated with Nickel co-treated with Cadmium co-treated with Lead co-treated with Mercury] affects thyroid hormone metabolic process, in Serum (PMID 30090589)
- [[Zinc co-treated with Copper co-treated with Manganese co-treated with Potassium Dichromate co-treated with Nickel co-treated with Cadmium co-treated with Lead co-treated with Mercury] affects thyroid hormone metabolic process] which results in increased abundance of Thyroxine, in Serum (PMID 30090589)
- [Copper deficiency co-treated with Fructose] results in increased triglyceride biosynthetic process, in Liver (PMID 25813056)
- Copper deficiency results in increased triglyceride biosynthetic process, in Serum (PMID 26033743)
- gadolinium chloride inhibits the reaction [[Copper deficiency co-treated with Fructose] results in increased triglyceride biosynthetic process], in Liver (PMID 25813056)
- Copper affects uterine epithelium development, in Uterus, Epithelium (PMID 30556269)
- Copper results in increased vascular endothelial growth factor receptor-1 signaling pathway, in Myocytes, Cardiac, Cells, Cultured (PMID 24903162)
- Copper results in increased vasoconstriction, in Pulmonary Artery (PMID 16079071)
